A KEGG ortholog group

## Pathways
- Quorum sensing (map02024)

## Functional classification
- KEGG Orthology (KO) > Brite Hierarchies > Protein families: signaling and cellular processes > Transporters
- Transporters > ABC transporters, prokaryotic type > Mineral and organic ion transporters > Putative spermidine/putrescine transporter

The ortholog described above: putative spermidine/putrescine transport system ATP-binding protein
KEGG ortholog K02052
Symbol: ABC.SP.A

## Genes in model organisms
- Escherichia coli K-12 MG1655: ydcT
- Pseudomonas aeruginosa PAO1: PA0603, PA3254

## Cross-references
- COG: COG3842
- TC: 3.A.1.11
